SPG11 (spastic paraplegia 11 (autosomal recessive))
Signalling relations curated in SPIKE. Organism: Homo sapiens.

Upstream: ATM regulates (effect not stated) SPG11 by phosphorylation [Matsuoka 2007, PMID 17525332]